Defective ADA disrupts (deoxy)adenosine deamination

Organism: Homo sapiens
Source: Reactome R-HSA-9734735

Normally in humans, adenosine and deoxyadenosine can be deaminated to inosine and deoxyinosine, catalyzed by ADA (adenosine deaminase). In the absence of ADA activity, however, accumulated nucleosides disrupt lymphoid cell function, leading to severe combined immunodeficiency (Hirschhorn et al. 1989, 1990).
Evidence (PubMed): 2166947, 2783588

Part of: Nucleotide salvage defects

Steps:

(1) Defective ADA does not deaminate (deoxy)adenosine
Failed reaction: it does not take place, and no products form. Normal inputs: Ade-Rib, dA + H2O
Location: cytosol
Defective catalyst: ADA mutants, lacking its normal deaminase activity
Normally in humans, adenosine and deoxyadenosine can be deaminated to inosine and deoxyinosine, catalyzed by ADA (adenosine deaminase). In the absence of ADA activity, however, accumulated nucleosides disrupt lymphoid cell function, leading to severe combined immunodeficiency. Here, we have annotated the failure of normal adenosine and deoxyadenosine deamination due to three missense mutant alleles of ADA, identified in patients with severe combined immunodeficiency and shown to encode unstable or catalytically inactive forms of ADA protein (Hirschhorn et al. 1989, 1990).
Where:
  Ade-Rib, dA = any of Ade-Rib, dA
  Ade-Rib = adenosine
  dA = 2'-deoxyadenosine
  ADA mutants = any of ADA A215T, ADA P297Q, ADA R211C
Evidence (PubMed): 2166947, 2783588

Members (1): ADA